α-eleostearate biosynthesis

Organisms with evidence: Impatiens balsamina, Momordica charantia, Vernicia fordii
Source: MetaCyc

Reaction steps:
1. a [glycerolipid]-linoleate + oxygen + 2 ferrocytochrome b5 + 2 H+ => a [glycerolipid]-α-eleostearate + 2 H2O + 2 ferricytochrome b5 (EC 1.14.19.33; RXN-8413)
   enzyme: linoleoyl-lipid Δ12-conjugase [Vernicia fordii], encoded by FADX (Q9SP61); located in endoplasmic reticulum
   enzyme: linoleoyl-[lipid] 12-conjugase, gene not recorded (protein acyl-lipid Δ12-conjugase)
   enzyme: linoleoyl-lipid Δ12 conjugase, gene not recorded (protein acyl-lipid Δ12 conjugase)
   enzyme: linoleoyl-lipid delta12-conjugase [Impatiens balsamina], encoded by FADX
   enzyme: linoleoyl-lipid delta12-conjugase [Momordica charantia], encoded by FADX

Genes (1): FADX

Identifier: PWY-5375
Synonyms: α-eleostearate biosynthesis; α-eleostearic acid biosynthesis
Pathway class: Conjugated Fatty Acid Biosynthesis
Expected taxonomic range: Magnoliopsida
Expected taxonomic range: Magnoliopsida
References: PMID 10536026, 12481086

Summary:
Seed oils of a few plant species are enriched in conjugated fatty acids (fatty acids containing conjugated or non-methylene-interrupted double bonds). These conjugated double bonds are introduced by divergent forms of the FAD2 desaturase that have been named "conjugases".

The conjugases modify an existing double bond to produce the two conjugated double bonds flanking the position of the original bond. This process is sometimes accompanied by the introduction of a new double bond.

The substrates for conjugases, just like those of the desaturases, are fatty acids bound to glycerolipids such as phosphatidylcholine. Because conjugated double bonds have high rates of oxidation, seed oils rich in conjugated double bonds are used commercially as drying agents in paints and varnishes.

α-Eleostearate (18:3Δ9cis,11trans,13trans) is a conjugated fatty acid that accounts for 80% (w/w) of tung oil (the seed oil of the tung tree, Vernicia fordii). It is derived from linoleate (18:2Δ9cis,12cis) by a fatty acid conjugase that converts the 12Z double bond into a conjugated 11E-13E double bond system [PMID 10536026, 12481086].
